Ethionine
KEGG compound C11227

Properties:
* Formula: C6H13NO2S
* Exact mass: 163.0667
* Mol weight: 163.24

Cross-references:
* CAS: 13073-35-3
* PubChem: 13406
* ChEBI: 4886
* PDB-CCD: ESC[PDBj]
* J-GLOBAL: J9.260F
